Organism: Escherichia coli O157:H7

Sub-pathway: CO(2) and NH(3) from urea (urease route)
Step 1 of 1: Urease subunit gamma, gene ureA1 (Z1143), UniProt Q8XAG2, EC 3.5.1.5
  urea + 2 H2O + H(+) = hydrogencarbonate + 2 NH4(+) [RHEA:20557]
  Location: Cytoplasm
  Evidence for the pathway: by sequence model
Step 1 of 1: Urease subunit beta, gene ureB1 (Z1144), UniProt Q8XAG1, EC 3.5.1.5
  urea + 2 H2O + H(+) = hydrogencarbonate + 2 NH4(+) [RHEA:20557]
  Location: Cytoplasm
  Evidence for the pathway: by sequence model
Step 1 of 1: Urease subunit alpha, gene ureC1 (Z1145), UniProt Q8XAG0, EC 3.5.1.5
  urea + 2 H2O + H(+) = hydrogencarbonate + 2 NH4(+) [RHEA:20557]
  Cofactors: Ni cation
  Location: Cytoplasm
  Evidence for the pathway: by sequence model

Pathway: urea degradation (nitrogen metabolism) in Escherichia coli O157:H7.
